Cbx7 (MGI:MGI:1196439)
GO-CAM causal activity model. Organism: Mus musculus.

Annotated activities:
- Cbx7 has chromatin binding [direct assay: PMID 22056776]
- Cbx7 acts causally upstream of or within sebaceous gland development [mutant phenotype: PMID 23870131]